Kinetic measurements of one enzymatic reaction
Homo sapiens: Xaa-Pro aminopeptidase (EC 3.4.11.9). Source: Kininase activity in human platelets: cleavage of the Arg1-Pro2 bond of bradykinin by aminopeptidase P (PMID 1510698).
  - forward direction; tissue platelet; activated by Mn2+; rate law Michaelis-Menten; pH 8, 40 °C; Km(Bradykinin) 6.6e-05 ± 8e-06 M, concentration(Bradykinin) 1.5e-05 to 0.0004 M, concentration(Mn2+) 0.0019 M

Reaction: H2O + Bradykinin <-> L-Arginine + des-Arg1-bradykinin (SABIO-RK)